EC 3.4.22.38: cathepsin K (BRENDA) (part 11 of 16)
Reaction: Broad proteolytic activity. With small-molecule substrates and inhibitors, the major determinant of specificity is P2, which is preferably Leu, Met > Phe, and not Arg
Function in Homo sapiens: physiological function (cathepsin K is a potent extracellular matrix degrading enzyme that plays a critical role in osteoclast-mediated bone resorption) [Garg 2009]; physiological function (human macrophage foam cells degrade atherosclerotic plaques though cathepsin K-mediated processes, resulting in increase in levels of C-terminal fragments of type I collagen) [Barascuk 2010]; physiological function (cathepsin K has a pivotal function in bone matrix degradation) [Kometani 2010]; physiological function (cathepsin K plays a role in intracellular collagen degradation after endocytosis) [Quintanilla-Dieck 2009]; physiological function (cathepsin K plays a role in skeletal development/bone turnover, lung homeostasis, skin homeostasis during scar formation, amyloidosis, thyroid carcinoma, artherosclerosis/cardiovascular disease, breast carcinoma, lung adenocarcinoma, osteoporosis, prostate cancer, bone metastases, obesity, rheumatoid arthritis, osteoarthritis, melanoma, memory disorders, lung inflammation/fibrosis, and pycndysostosis) [Broemme 2009]; physiological function (cathepsin K is the major enzyme involved in bone resorption, associated with obesity and inflammation, major contributor to skeletal and vascular health, Cathepsin K plays a functional role in atherogenesis) [Podgorski 2009]; physiological function (cathepsin K acts as the major collagenase responsible for the degradation of the organic bone matrix during the bone remodeling process) [Lewiecki 2009]; physiological function (cathepsin K may significantly contribute to altered opioid levels in brains of schizophrenics) [Lendeckel 2009]; physiological function (cathepsin K-mediated intracellular elastin degradation may play a role in the formation of solar elastosis) [Codriansky 2009]; physiological function (cathepsin K preferentially solubilizes matured bone matrix) [Borel 2012]; malfunction (specific cathepsin K knockdown significantly reduces HSC-3 cell invasion in the myoma organotypic invasion model) [Bitu 2013]; physiological function (cathepsin K in the invasive tumor microenvironment front has a protective role in the complex progression of tongue cancer) [Bitu 2013]; physiological function (catepsin K is the key enzyme in bone homeostasis) [Roy 2012]; metabolism (cathepsin K can cleave and activate MMP-9 in acidic environments such as seen in tumors and during bone resorption) [Christensen 2015]; metabolism (the enzyme accounts for the increase in bone resorption in metabolic bone disorders such as postmenopausal osteoporosis) [Qiu 2016]
Expression in Homo sapiens: down-regulated (cathepsin K levels decrease after nonsurgical treatment of periodontitis) [Garg 2009]; up-regulated (gingival crevicular fluid cathepsin K levels increase in periodontitis) [Garg 2009]; ligand of receptor activator of nuclear factor-kappaB does not induce cathepsin K expression in fibroblasts [Quintanilla-Dieck 2009]; up-regulated (in fibroblasts, interleukin-1alpha and cellular confluence upregulate cathepsin K expression) [Quintanilla-Dieck 2009]; up-regulated (a marked increase in cathepsin K expression is seen in the lungs of patients with emphysema compared to normal subjects) [Golovatch 2009]; the levels of Cath K in serum of non-small cell lung cancer are comparable to those in controls [Naumnik 2009]; up-regulated (increased expression of cathepsin K in tumors and tumor-associated cells may be a direct result of transcriptional regulation by ETS family members) [Podgorski 2009]; down-regulated (serum cathepsin K decreases gradually after alendronate treatment (17% at 3 months, 22% at 6 months and 41% at 12 months)) [Munoz-Torres 2009]; up-regulated (serum cathepsin K levels are higher in postmenopausal women with osteoporosis compared with healthy postmenopausal women and premenopausal women) [Munoz-Torres 2009]; up-regulated (cathepsin K becomes up-regulated in its cerebral expression by neuroleptic treatment) [Lendeckel 2009]; up-regulated (induction of cathepsin K expression in fibroblasts from young donors but not from old donors is observed both in vitro and in vivo after exposure to longwave UV-A (100-500 kJ/m2) in a time-dependent manner with a maximum 2 days after exposure. Induction of active cathepsin K is also seen 1 day after irradiation with UV-B and less so after exposure to ionizing radiation followed by decreased levels on the following days) [Codriansky 2009]; down-regulated (vasoprotective shear stress inhibits cathepsin K protein expression and activation downstream of TNFalpha stimulation via reduced NF-kappaB activation and expression. TNFalpha stimulation activates JNK/c-jun phosphorylation, but reduction of NF-kappaB protein prevents induction of cathepsin K transcription under vasoprotective shear stress conditions) [Keegan 2016]; up-regulated (cathepsins K is elevated in endothelial cells by tumor necrosis factor-alpha stimulation) [Keegan 2016]; down-regulated (SM934-testosterone inhibits proliferation and metastasis ability of breast cancer cells via inhibiting the expression of cathepsin K followed by the inhibition of Bcl-xL) [Gu 2019]
Localisation in Homo sapiens: the enzyme is almost exclusively colocalized with Lamp-I, a common lysosomal marker in perinuclear areas and in the protrusion of fibroblasts [Buehling 2004]; lysosome [Zhao 2009, Teno 2008a, Kim 2008a, Gauthier 2008, Morley 2009, Boyd 2009, Ravikumar 2008, Kleer 2008, Park 2009, Mikosch 2008, Kometani 2010, Quintanilla-Dieck 2009, Broemme 2009, Lewiecki 2009, Codriansky 2009, Bitu 2013]; extracellular (the enzyme is secereted by osteoclasts) [Kozloff 2009]; extracellular (cathepsin K is secreted by osteoclasts, when they are resorbing bone) [Mikosch 2008]
Source tissue in Homo sapiens: osteoclast [Inaoka 1995, Littlewood-Evans 1997, Brömme 1996b, Drake 1996, Billington 2000, Marquis 2001b, Altmann 2002, Tavares 2004, Hwang 2002, Gauthier 2008, Kozloff 2009, Ravikumar 2008, Svelander 2009, Wilson 2009, Li 2008, Fuller 2010, Kometani 2010, Lewiecki 2009, Chappard 2009, Wilder 2011, Cherney 2011, Qiu 2016, Mons 2019, Lu 2018]; breast adenocarcinoma cell [Littlewood-Evans 1997]; chondroclast [Drake 1996]; mononuclear cell (within the osteoclastoma tissue) [Drake 1996]; colon (high activity) [Brömme 1995]; heart (medium activity) [Brömme 1995]; HeLa cell (high activity) [Brömme 1995]; kidney (low activity) [Brömme 1995]; lung (medium activity) [Brömme 1995]; not in cell lines: promyelotic leukemia (HL-60), lymphoblastic leukemia (MOLT-4), Burkitt's lymphoma, lung carcinoma (A549), melanoma G361 [Brömme 1995]; osteoclast (high activity) [Brömme 1995]; ovary (high activity) [Brömme 1995]; pancreas (low activity) [Brömme 1995]; placenta (medium activity) [Brömme 1995]; prostate gland (low activity) [Brömme 1995]; skeletal muscle (medium activity) [Brömme 1995]; small intestine (medium activity) [Brömme 1995]; spleen (low activity) [Brömme 1995]; testis (low activity) [Brömme 1995]; thymus (low activity) [Brömme 1995]; lung adenocarcinoma cell (in stroma of pulmonary adenocarcinomas, cathepsin K expression is restricted to the desmoplastic fibrous tissue of invasive components, no expression in bronchioloalveolar carcinoma) [Rapa 2006]; lung fibroblast (fibroblasts from patients with lung fibrosis contain more cathepsin K activity than those from normal lungs) [Buehling 2004]; giant cell tumor cell of bone cathepsin K is the principal protease [Lindeman 2004]; osteoblast (osteoblast-like culture. Osteoblastic cathepsin K may contribute to collagenous matrix maintenance and recycling of improperly processed collagen I) [Mandelin 2006]; osteoclast (cathepsin K, colocalizes with tartrate-resistant acid phosphatase in osteoclast-resorptive compartments, supporting a role for cathepsin K in the extracellular processing of monomeric tartrate-resistant acid phosphatase in the resorption lacuna) [Ljusberg 2005]; adipose tissue (visceral, cathepsin K activity gradually increases in the process of adipocyte differentiation) [Xiao 2006]; blood serum [Holzer 2005]; lung fibroblast (cathepsin K is downregulated by the profibrotic growth factor TGF-beta1) [van den Brule 2005]; plasma [Lecaille 2007]; atherosclerotic plaque (it is shown by fluorescence microscopy of plaque sections from using human carotid endarterectomy specimens that enzymatically active CatK (positive NIRF signal) localizes primarily in the vicinity of CatK-positive macrophages. Augmented NIRF signal (reflecting CatK activity) colocalizes with disrupted elastin fibers within the media underlying plaques) [Jaffer 2007]
Source tissue in Homo sapiens: dermatofibroma cell (strongly expressed) [Ruenger 2007]; keloid (strongly expressed) [Ruenger 2007]; cathepsin is also found to be strongly expressed in keloids and in dermatofibromas, but not in sclerotic areas of morphea [Ruenger 2007]; skin (normal skin shows only low levels or no expression of cathepsin K. Dermal fibroblasts in surgical scars shows strong cytoplasmatic expression of cathepsin K. Expresson is most prominent in young scars and declines with time) [Ruenger 2007]; skin fibroblast (cultured neonatal primary fibroblasts show strong cathepsin K staining in the perinuclear endosomal compartment) [Ruenger 2007]; melanoma cell (immunostaining reveals strong catK expression in most primary melanomas and all cutaneous melanoma metastases. Melanocytic nevi also demonstrates catK expression, but it is less intense than in melanomas. Melanoma lines express both the pro- and the active form of catK) [Quintanilla-Dieck 2008]; cartilage (osteoarthritic and nonarthritic femoral condylar articular, and normal articular) [Dejica 2008]; bone (from ankylosing spondylitis and degenerative disc disease patients, strong expression in the different regions of the spine. Cathepsin K-positive multinucleated cells are located at sites of bone destruction, overview) [Neidhart 2008]; mononuclear cell (in intervertebral disks) [Neidhart 2008]; fibroblast-like cell [Neidhart 2008]; osteoclast (strong expression in ankylosing spondylitis patients) [Neidhart 2008]; synovium [Neidhart 2008]; commercial preparation (recombinant) [Yang 2008]; negligible expression in skeletal muscle [Yang 2008]; preadipocyte (subcutaneous, the enzyme content is increased by 12fold during adipogenesis) [Yang 2008]; white adipose tissue [Yang 2008]; bone [Zhao 2009, Kim 2008a, Ravikumar 2008, Svelander 2009]; colon [Zhao 2009]; heart [Zhao 2009]; lung [Zhao 2009, Golovatch 2009, Broemme 2009]; osteoclast (giant multinucleated cells,high expression level) [Zhao 2009]; ovary [Zhao 2009]; placenta [Zhao 2009]; skeletal muscle [Zhao 2009]; small intestine [Zhao 2009]; osteoclast (mature) [Kim 2008a]; Hep-G2 cell [Gauthier 2008]; hepatocyte [Gauthier 2008]; liver [Gauthier 2008]; bone (cathepsin K probe localizes adjacent to newly mineralizing bone in vivo) [Kozloff 2009]; media from cells on plastic show higher CatK activation than cells on dentin, consistent with cellular expression of cathepsin K mRNA, 2fold upregulation of cathepsin K mRNA from cells cultured on plastic correlates with increased cathepsin K activation, overview [Kozloff 2009]
Source tissue in Homo sapiens: breast (high expression level) [Kleer 2008]; breast cancer cell (biopsy sites, benign lesions, ductal carcinoma in situ, and invasive breast tumors of different stages. Neither epithelial nor stromal expression of CTSK is significantly associated with recurrence-free or overall survival) [Kleer 2008]; BT-549 cell [Kleer 2008]; epithelial cell [Kleer 2008, Broemme 2009]; fibroblast (tumor, stromal myofibroblasts, high expression level) [Kleer 2008]; MDA-MB-435 cell [Kleer 2008]; MDA-MB-468 cell [Kleer 2008]; stromal cell (stromal CTSK expression is significantly higher in invasive compared to in situ carcinomas) [Kleer 2008]; synovial fibroblast [Svelander 2009, Broemme 2009, Podgorski 2009, Codriansky 2009]; commercial preparation (recombinant enzyme) [Wilson 2009]; serum (cathepsin K levels are not significantly increased in serum of patients with ankylosing spondylitis, 6.41 pg/ml in patients and 3.64 pg/ml in healthy controls, overview) [Wendling 2008]; osteoclast (cathepsin K is one of the cysteine proteases expressed by osteoclasts, particularly at the cell surface adjacent to bone) [Aydin 2009]; bone marrow [Park 2009]; bone (cathepsin K is increased by a suppressive L-thyroxine therapy and decreases with increasing age, overview) [Mikosch 2008]; high cathepsin K levels in men with differentiated thyroid cancer on suppressive L-thyroxine therapy, overview [Mikosch 2008]; osteoclast (cathepsin K is secreted by osteoclasts, when they are resorbing bone) [Mikosch 2008]; serum [Mikosch 2008, Naumnik 2009, Podgorski 2009, Munoz-Torres 2009]; macrophage [Li 2010, Kometani 2010, Broemme 2009, Podgorski 2009]; gingival crevicular fluid [Garg 2009]; dermal fibroblast [Desmarais 2009]; coronary artery (left anterior descending coronary arteries with different degrees of atherosclerotic lesions, cathepsin K co-localizes with collagen type I in advanced atherosclerotic lesions especially at the plaque shoulders) [Barascuk 2010]; macrophage foam cell [Barascuk 2010]; dermis (in the dermis, cathepsin K is expressed only under certain circumstances such as scarring or inflammation) [Quintanilla-Dieck 2009]; skin fibroblast [Quintanilla-Dieck 2009, Codriansky 2009]; chondrocyte [Broemme 2009]; fetus [Broemme 2009]; fibroblast [Broemme 2009, Yan 2011]; osteoclast (predominant expression in osteoclasts) [Broemme 2009]; respiratory epithelium [Broemme 2009]; smooth muscle cell [Broemme 2009]; thyroid epithelial cell [Broemme 2009]; cartilage (osteoarthritic cartilage) [Podgorski 2009]
Source tissue in Homo sapiens: gastric mucosa (inflamed gastric mucosa) [Podgorski 2009]; lung (inflamed lung tissues) [Podgorski 2009]; osteoclast (expressed selectively in the osteoclast) [Podgorski 2009]; rheumatoid arthritis disease specific giant cell [Podgorski 2009]; synovial tissue (inflamesynovial tissue associated with rheumatoid arthritis) [Podgorski 2009]; squamous cell carcinoma cell [Yan 2011]; infundibular nucleus (increased numbers of cathepsin K immunoreactive cells are found in left and right arcuate nucleus of schizophrenics) [Lendeckel 2009]; SH-SY5Y cell [Lendeckel 2009]; HSC-3 cell [Bitu 2013]; oral tongue squamous cell carcinoma cell [Bitu 2013]; stromal cell [Bitu 2013]; glioblastoma cell (cathepsin K, the chemo-attractant stromal-derived factor-1alpha and its C-X-C receptor type 4 are localized in therapy-resistant glioma stem-like cell (GSLC) niches in glioblastoma) [Hira 2017]; aortic endothelial cell [Keegan 2016]; MDA-MB-231 cell [Christensen 2015, Gu 2019]; SK-BR-3 cell [Gu 2019]
Post-translational modification in Homo sapiens: glycoprotein (two putative N-glycosylation sites) [Inaoka 1995]; glycoprotein (sugars comprise 3% of the enzyme mass, Asn103 is the only site of glycosylation) [McQueney 1997]; no glycoprotein [Brömme 1996b]; glycoprotein (one of the two putative N-linked glycosylation sites is located in the propeptide and the other is in the mature protease) [Lecaille 2008]; protein is synthesized as a pre-proprotein [Lecaille 2008]; proteolytic modification (cathepsin K is synthesized as an inactive pre-proenzyme) [Zhao 2009]; proteolytic modification (trypsin cleaves at the cathepsin K recognition site activating cathepsin K) [Kozloff 2009]; proteolytic modification (the recombinant proenzyme is activated by cleavage through pepsin) [Li 2008]; glycoprotein [Wilder 2011, Novinec 2010]
Variants in Homo sapiens: S49A (removing of a N-glycosylation site) [Robichaud 2003]; Y67L/L205A (this mutant fails to degrade bradykinin, indicating that Tyr67 and Leu205 are key active site residues for the kinin degrading activity of cathepsin) [Lecaille 2007]; Y67L/L205A (10fold lower interaction with inhibitor stefin B (Ki: 0.0000000008) suggesting that Tyr67 and Leu205 are critical for interaction with stefin B. Inhibitor cystatin C Ki: 0.0000000087, inhibitor L-kininogen Ki: 0.0000000135, inhibitor H-kininogen Ki: 0.0000000145) [Lecaille 2008]; determination of six naturally occuring mutations in cathepsin K: an A-G transition at cDNA position 1095, a G-C transition at nucleotide 541, a C-T transition at nucleotide, a C-T transition at nucleotide 935, a G-A transition at nucleotide 236, and a T-C transition at nucleotide 926, overview [Zhao 2009]; site-directed mutagenesis of the rat residues Ser and Val to the correspondent Ala and Leu, respectively, of the human sequence causes a loss of the P2 Hyp specificity, overview [Tada 2008]; Q187P (a naturally occurring mutant gene, the c.684 A-C point mutation in exon 5 of the CTSK gene results in the typical clinical features found in Chinese patients with pycnodysostosis) [Li 2009a]; G243E (the missense mutation is associated with autosomal recessive pycnodysostosis) [Khan 2010]; K9E (the mutant shows decreased catalytic efficiencies towards Z-Leu-Arg-7-amido-4-methylcoumarin and Z-Gly-Pro-Arg-7-amido-4-methylcoumarin compared to the wild type enzyme) [Cherney 2011]; K9E/I171E/Q172S (the mutant shows decreased catalytic efficiency towards Z-Leu-Arg-7-amido-4-methylcoumarin and increased catalytic efficiency towards Z-Gly-Pro-Arg-7-amido-4-methylcoumarin compared to the wild type enzyme) [Cherney 2011]; K9E/I171E/Q172S/N190M/K191G/L195K (the mutant shows decreased catalytic efficiency towards Z-Leu-Arg-7-amido-4-methylcoumarin and increased catalytic efficiency towards Z-Gly-Pro-Arg-7-amido-4-methylcoumarin compared to the wild type enzyme) [Cherney 2011]; K9E/N190M/K191G/L195K (the mutant shows increased catalytic efficiency towards Z-Leu-Arg-7-amido-4-methylcoumarin and decreased catalytic efficiency towards Z-Gly-Pro-Arg-7-amido-4-methylcoumarin compared to the wild type enzyme) [Cherney 2011]; N190M/K191G/L195K (the mutant shows increased catalytic efficiencies towards Z-Leu-Arg-7-amido-4-methylcoumarin and Z-Gly-Pro-Arg-7-amido-4-methylcoumarin compared to the wild type enzyme) [Cherney 2011]; C25S (inactive) [Novinec 2014a]

References:
[Inaoka 1995] Inaoka, T.; Bilbe, G.; Ishibashi, O.; Tezuka, K.; Kumegawa, M.; Kokubo, T. Molecular cloning of human cDNA for cathepsin K: novel cysteine proteinase predominantly expressed in bone (1995), Biochem. Biophys. Res. Commun., 206, 89-96.
[Littlewood-Evans 1997] Littlewood-Evans, A.J.; Bilbe, G.; Bowler, W.B.; Farley, D.; Wlodarski, B.; Kokubo, T.; Inaoka, T.; Sloane, J.; Evans, D.B.; Gallagher, J.A. The osteoclast-associated protease cathepsin K is expressed in human breast carcinoma (1997), Cancer Res., 57, 5386-5390.
[McQueney 1997] McQueney, M.S.; Amegadzie, B.Y.; D'Alessio, K.; Hanning, C.R.; McLaughlin, M.M.; McNulty, D.; Carr, S.A.; Ijames, C.; Kurdyla, J.; Jones, C.S. Autocatalytic activation of human cathepsin K (1997), J. Biol. Chem., 272, 13955-13960.
[Brömme 1996b] Brömme, D.; Okamoto, K.; Wang, B.B.; Biroc, S. Human cathepsin O2, a matrix protein-degrading cysteine protease expressed in osteoclasts (1996), J. Biol. Chem., 271, 2126-2132.
[Drake 1996] Drake, F.H.; Dodds, R.A.; James, I.E.; Connor, J.R.; Debouck, C.; Richardson, S.; Lee-Rykaczewski, E.; Coleman, L.; Rieman, D.; Barthlow, R.; Hastings, G.; Gowen, M. Cathepsin K, but no cathepsins B, L, or S, is abundantly expressed in human osteoclasts (1996), J. Biol. Chem., 271, 12511-12516.
[Brömme 1995] Brömme, D.; Okamoto, K. Human cathepsin O2, a novel cystein protease highly expressed in osteoclastomas and ovary. Molecular cloning, sequencing and tissue distribution (1995), Biol. Chem. Hoppe-Seyler, 376, 379-384.
[Robichaud 2003] Robichaud, J.; Oballa, R.; Prasit, P.; Falgueyret, J.P.; Percival, M.D.; Wesolowski, G.; Rodan, S.B.; Kimmel, D.; Johnson, C.; Bryant, C.; Venkatraman, S.; Setti, E.; Mendonca, R.; Palmer, J.T. A novel class of nonpeptidic biaryl inhibitors of human cathepsin K (2003), J. Med. Chem., 46, 3709-3727.
[Billington 2000] Billington, C.J.; Mason, P.; Magny, M.C.; Mort, J.S. The slow-binding inhibition of cathepsin K by its propeptide (2000), Biochem. Biophys. Res. Commun., 276, 924-929.
[Marquis 2001b] Marquis, R.W.; Ru, Y.; Zeng, J.; Trout, R.E.; LoCastro, S.M.; Gribble, A.D.; Witherington, J.; Fenwick, A.E.; Garnier, B.; Tomaszek, T.; Tew, D.; Hemling, M.E.; Quinn, C.J.; Smith, W.W.; Zhao, B.; McQueney, M.S.; Janson, C.A.; D'Alessio, K.; Veber, D.F. Cyclic ketone inhibitors of the cysteine protease cathepsin K (2001), J. Med. Chem., 44, 725-736.
[Altmann 2002] Altmann, E.; Renaud, J.; Green, J.; Farley, D.; Cutting, B.; Jahnke, W. Arylaminoethyl amides as novel non-covalent cathepsin K inhibitors (2002), J. Med. Chem., 45, 2352-2354.
[Tavares 2004] Tavares, F.X.; Boncek, V.; Deaton, D.N.; Hassell, A.M.; Long, S.T.; Miller, A.B.; Payne, A.A.; Miller, L.R.; Shewchuk, L.M.; Wells-Knecht, K.; Willard, D.H., Jr.; Wright, L.L.; Zhou, H.Q. Design of potent, selective, and orally bioavailable inhibitors of cysteine protease cathepsin k (2004), J. Med. Chem., 47, 588-599.
[Hwang 2002] Hwang, H.S.; Chung, H.S. Preparation of active recombinant cathepsin K expressed in bacteria as inclusion body (2002), Protein Expr. Purif., 25, 541-546.
[Rapa 2006] Rapa, I.; Volante, M.; Cappia, S.; Rosas, R.; Scagliotti, G.V.; Papotti, M. Cathepsin K is selectively expressed in the stroma of lung adenocarcinoma but not in bronchioloalveolar carcinoma. A useful marker of invasive growth (2006), Am. J. Clin. Pathol., 125, 847-854.
[Buehling 2004] Buehling, F.; Roecken, C.; Brasch, F.; Hartig, R.; Yasuda, Y.; Saftig, P.; Broemme, D.; Welte, T. Pivotal role of cathepsin K in lung fibrosis (2004), Am. J. Pathol., 164, 2203-2216.
[Lindeman 2004] Lindeman, J.H.; Hanemaaijer, R.; Mulder, A.; Dijkstra, P.D.; Szuhai, K.; Bromme, D.; Verheijen, J.H.; Hogendoorn, P.C. Cathepsin K is the principal protease in giant cell tumor of bone (2004), Am. J. Pathol., 165, 593-600.
[Mandelin 2006] Mandelin, J.; Hukkanen, M.; Li, T.F.; Korhonen, M.; Liljestroem, M.; Sillat, T.; Hanemaaijer, R.; Salo, J.; Santavirta, S.; Konttinen, Y.T. Human osteoblasts produce cathepsin K (2006), Bone, 38, 769-777.
[Ljusberg 2005] Ljusberg, J.; Wang, Y.; Lang, P.; Norgard, M.; Dodds, R.; Hultenby, K.; Ek-Rylander, B.; Andersson, G. Proteolytic excision of a repressive loop domain in tartrate-resistant acid phosphatase by cathepsin K in osteoclasts (2005), J. Biol. Chem., 280, 28370-28381.
[Xiao 2006] Xiao, Y.; Junfeng, H.; Tianhong, L.; Lu, W.; Shulin, C.; Yu, Z.; Xiaohua, L.; Weixia, J.; Sheng, Z.; Yanyun, G.; Guo, L.; Min, L. Cathepsin K in adipocyte differentiation and its potential role of the pathogenesis of obesity (2006), J. Clin. Endocrinol. Metab., 91, 4520-4527.
[Holzer 2005] Holzer, G.; Noske, H.; Lang, T.; Holzer, L.; Willinger, U. Soluble cathepsin K: a novel marker for the prediction of nontraumatic fractures? (2005), J. Lab. Clin. Med., 146, 13-17.
[van den Brule 2005] van den Brule, S.; Misson, P.; Buehling, F.; Lison, D.; Huaux, F. Overexpression of cathepsin K during silica-induced lung fibrosis and control by TGF-beta (2005), Respir. Res., 6, 84.
[Lecaille 2007] Lecaille, F.; Vandier, C.; Godat, E.; Herve-Grepinet, V.; Broemme, D.; Lalmanach, G. Modulation of hypotensive effects of kinins by cathepsin K (2007), Arch. Biochem. Biophys., 459, 129-136.
[Lecaille 2008] Lecaille, F.; Broemme, D.; Lalmanach, G. Biochemical properties and regulation of cathepsin K activity (2008), Biochimie, 90, 208-226.
[Jaffer 2007] Jaffer, F.A.; Kim, D.E.; Quinti, L.; Tung, C.H.; Aikawa, E.; Pande, A.N.; Kohler, R.H.; Shi, G.P.; Libby, P.; Weissleder, R. Optical visualization of cathepsin K activity in atherosclerosis with a novel, protease-activatable fluorescence sensor (2007), Circulation, 115, 2292-2298.
[Ruenger 2007] Ruenger, T.M.; Quintanilla-Dieck, M.J.; Bhawan, J. Role of cathepsin K in the turnover of the dermal extracellular matrix during scar formation (2007), J. Invest. Dermatol., 127, 293-297.
[Quintanilla-Dieck 2008] Quintanilla-Dieck, M.J.; Codriansky, K.; Keady, M.; Bhawan, J.; Ruenger, T.M. Cathepsin K in Melanoma Invasion (2008), J. Invest. Dermatol., 128, 2281-2288.
[Dejica 2008] Dejica, V.M.; Mort, J.S.; Laverty, S.; Percival, M.D.; Antoniou, J.; Zukor, D.J.; Poole, A.R. Cleavage of type II collagen by cathepsin K in human osteoarthritic cartilage (2008), Am. J. Pathol., 173, 161-169.
[Neidhart 2008] Neidhart, M.; Baraliakos, X.; Seemayer, C.; Zelder, C.; Gay, R.E.; Michel, B.A.; Boehm, H.; Gay, S.; Braun, J. Expression of cathepsin K and MMP-1 indicate persistent osteodestruktive activity in longstanding ankylosing spondylitis (2008), Ann. Rheum. Dis., 68, 1334-1339.
[Yang 2008] Yang, M.; Sun, J.; Zhang, T.; Liu, J.; Zhang, J.; Shi, M.A.; Darakhshan, F.; Guerre-Millo, M.; Clement, K.; Gelb, B.D.; Dolgnov, G.; Shi, G.P. Deficiency and inhibition of cathepsin K reduce body weight gain and increase glucose metabolism in mice (2008), Arterioscler. Thromb. Vasc. Biol., 28, 2202-2208.
[Zhao 2009] Zhao, Q.; Jia, Y.; Xiao, Y. Cathepsin K: a therapeutic target for bone diseases (2009), Biochem. Biophys. Res. Commun., 380, 721-723.
[Teno 2008a] Teno, N.; Irie, O.; Miyake, T.; Gohda, K.; Horiuchi, M.; Tada, S.; Nonomura, K.; Kometani, M.; Iwasaki, G.; Betschart, C. New chemotypes for cathepsin K inhibitors (2008), Bioorg. Med. Chem. Lett., 18, 2599-2603.
[Kim 2008a] Kim, S.H.; Jhon, D.J.; Song, J.H.; No, J.S.; Kang, N.S. Effect of novel N-cyano-tetrahydro-pyridazine compounds, a class of cathepsin K inhibitors, on the bone resorptive activity of mature osteoclasts (2008), Bioorg. Med. Chem. Lett., 18, 3988-3991.
[Gauthier 2008] Gauthier, J.Y.; Chauret, N.; Cromlish, W.; Desmarais, S.; Duong, l.e..T.; Falgueyret, J.P.; Kimmel, D.B.; Lamontagne, S.; Leger, S.; LeRiche, T.; Li, C.S.; Masse, F.; McKay, D.J.; Nicoll-Griffith, D.A.; Oballa, R.M.; Palmer, J.T.; Percival, M.D.; Riendeau, D.; Robichaud, J.; Rodan, G.A.; Rodan, S.B.; Seto, C. The discovery of odanacatib (MK-0822), a selective inhibitor of cathepsin K (2008), Bioorg. Med. Chem. Lett., 18, 923-928.
[Morley 2009] Morley, A.D.; Kenny, P.W.; Burton, B.; Heald, R.A.; Macfaul, P.A.; Mullett, J.; Page, K.; Porres, S.S.; Ribeiro, L.R.; Smith, P.; Ward, S.; Wilkinson, T.J. 5-Aminopyrimidin-2-ylnitriles as cathepsin K inhibitors (2009), Bioorg. Med. Chem. Lett., 19, 1658-1661.
[Boyd 2009] Boyd, M.J.; Crane, S.N.; Robichaud, J.; Scheigetz, J.; Black, W.C.; Chauret, N.; Wang, Q.; Masse, F.; Oballa, R.M. Investigation of ketone warheads as alternatives to the nitrile for preparation of potent and selective cathepsin K inhibitors (2009), Bioorg. Med. Chem. Lett., 19, 675-679.
[Kozloff 2009] Kozloff, K.M.; Quinti, L.; Patntirapong, S.; Hauschka, P.V.; Tung, C.H.; Weissleder, R.; Mahmood, U. Non-invasive optical detection of cathepsin K-mediated fluorescence reveals osteoclast activity in vitro and in vivo (2009), Bone, 44, 190-198.
[Ravikumar 2008] Ravikumar, M.; Pavan, S.; Bairy, S.; Pramod, A.B.; Sumakanth, M.; Kishore, M.; Sumithra, T. Virtual screening of cathepsin K inhibitors using docking and pharmacophore models (2008), Chem. Biol. Drug Des., 72, 79-90.
[Kleer 2008] Kleer, C.G.; Bloushtain-Qimron, N.; Chen, Y.H.; Carrasco, D.; Hu, M.; Yao, J.; Kraeft, S.K.; Collins, L.C.; Sabel, M.S.; Argani, P.; Gelman, R.; Schnitt, S.J.; Krop, I.E.; Polyak, K. Epithelial and stromal cathepsin K and CXCL14 expression in breast tumor progression (2008), Clin. Cancer Res., 14, 5357-5367.
[Svelander 2009] Svelander, L.; Erlandsson-Harris, H.; Astner, L.; Grabowska, U.; Klareskog, L.; Lindstrom, E.; Hewitt, E. Inhibition of cathepsin K reduces bone erosion, cartilage degradation and inflammation evoked by collagen-induced arthritis in mice (2009), Eur. J. Pharmacol., 613, 155-162.
[Tada 2008] Tada, S.; Tsutsumi, K.; Ishihara, H.; Suzuki, K.; Gohda, K.; Teno, N. Species differences between human and rat in the substrate specificity of cathepsin K (2008), J. Biochem., 144, 499-506.
[Wilson 2009] Wilson, S.R.; Peters, C.; Saftig, P.; Broemme, D. Cathepsin K activity-dependent regulation of osteoclast actin ring formation and bone resorption (2009), J. Biol. Chem., 284, 2584-2592.
[Li 2009a] Li, H.Y.; Ma, H.W.; Wang, H.Q.; Ma, W.H. Molecular analysis of a novel cathepsin K gene mutation in a Chinese child with pycnodysostosis (2009), J. Int. Med. Res., 37, 264-269.
[Li 2008] Li, Z.; Kienetz, M.; Cherney, M.M.; James, M.N.; Broemme, D. The crystal and molecular structures of a cathepsin K:chondroitin sulfate complex (2008), J. Mol. Biol., 383, 78-91.
[Wendling 2008] Wendling, D.; Cedoz, J.P.; Racadot, E. Serum levels of MMP-3 and cathepsin K in patients with ankylosing spondylitis: effect of TNFalpha antagonist therapy (2008), Joint Bone Spine, 75, 559-562.
[Aydin 2009] Aydin, H.M.; Piskin, E. Cathepsin K/TRAP: Can they be used to induce osteogenesis? (2009), Med. Hypotheses, 72, 464-465.
[Park 2009] Park, Y.; Kong, J.Y.; Cho, H. A furanquinone from Paulownia tomentosa stem for a new cathepsin K inhibitor (2009), Phytother. Res., 23, 1485-1488.
[Mikosch 2008] Mikosch, P.; Kerschan-Schindl, K.; Woloszczuk, W.; Stettner, H.; Kudlacek, S.; Kresnik, E.; Gallowitsch, H.J.; Lind, P.; Pietschmann, P. High cathepsin K levels in men with differentiated thyroid cancer on suppressive L-thyroxine therapy (2008), Thyroid, 18, 27-33.
[Li 2010] Li, W.A.; Barry, Z.T.; Cohen, J.D.; Wilder, C.L.; Deeds, R.J.; Keegan, P.M.; Platt, M.O. Detection of femtomole quantities of mature cathepsin K with zymography (2010), Anal. Biochem., 401, 91-98.
[Garg 2009] Garg, G.; Pradeep, A.R.; Thorat, M.K. Effect of nonsurgical periodontal therapy on crevicular fluid levels of Cathepsin K in periodontitis (2009), Arch. Oral Biol., 54, 1046-1051.
[Desmarais 2009] Desmarais, S.; Masse, F.; Percival, M.D. Pharmacological inhibitors to identify roles of cathepsin K in cell-based studies: a comparison of available tools (2009), Biol. Chem., 390, 941-948.
[Barascuk 2010] Barascuk, N.; Skjot-Arkil, H.; Register, T.C.; Larsen, L.; Byrjalsen, I.; Christiansen, C.; Karsdal, M.A. Human macrophage foam cells degrade atherosclerotic plaques through cathepsin K mediated processes (2010), BMC Cardiovasc. Disord., 10, 19.
[Fuller 2010] Fuller, K.; Lindstrom, E.; Edlund, M.; Henderson, I.; Grabowska, U.; Szewczyk, K.A.; Moss, R.; Samuelsson, B.; Chambers, T.J. The resorptive apparatus of osteoclasts supports lysosomotropism and increases potency of basic versus non-basic inhibitors of cathepsin K (2010), Bone, 46, 1400-1407.
[Kometani 2010] Kometani, M.; Nonomura, K.; Tomoo, T.; Niwa, S. Hurdles in the drug discovery of cathepsin K inhibitors (2010), Curr. Top. Med. Chem., 10, 733-744.
[Quintanilla-Dieck 2009] Quintanilla-Dieck, M.J.; Codriansky, K.; Keady, M.; Bhawan, J.; Ruenger, T.M. Expression and regulation of cathepsin K in skin fibroblasts (2009), Exp. Dermatol., 18, 596-602.
[Golovatch 2009] Golovatch, P.; Mercer, B.A.; Lemaitre, V.; Wallace, A.; Foronjy, R.F.; D'Armiento, J. Role for cathepsin K in emphysema in smoke-exposed guinea pigs (2009), Exp. Lung Res., 35, 631-645.
[Broemme 2009] Broemme, D.; Lecaille, F. Cathepsin K inhibitors for osteoporosis and potential off-target effects (2009), Expert Opin. Investig. Drugs, 18, 585-600.
[Naumnik 2009] Naumnik, W.; Niklinska, W.; Ossolinska, M.; Chyczewska, E. Serum cathepsin K and cystatin C concentration in patients with advanced non-small-cell lung cancer during chemotherapy (2009), Folia Histochem. Cytobiol., 47, 207-213.
[Podgorski 2009] Podgorski, I. Future of anticathepsin K drugs: dual therapy for skeletal disease and atherosclerosis? (2009), Future Med. Chem., 1, 21-34.
[Lewiecki 2009] Lewiecki, E.M. Odanacatib, a cathepsin K inhibitor for the treatment of osteoporosis and other skeletal disorders associated with excessive bone remodeling (2009), IDrugs, 12, 799-809.
[Yan 2011] Yan, X.; Takahara, M.; Xie, L.; Oda, Y.; Nakahara, T.; Uchi, H.; Takeuchi, S.; Tu, Y.; Moroi, Y.; Furue, M. Stromal expression of cathepsin K in squamous cell carcinoma (2011), J. Eur. Acad. Dermatol. Venereol., 25, 362-365.
[Khan 2010] Khan, B.; Ahmed, Z.; Ahmad, W. A novel missense mutation in cathepsin K (CTSK) gene in a consanguineous Pakistani family with pycnodysostosis (2010), J. Investig. Med., 58, 720-724.
[Munoz-Torres 2009] Munoz-Torres, M.; Reyes-Garcia, R.; Mezquita-Raya, P.; Fernandez-Garcia, D.; Alonso, G.; Luna, J.d.e..D.; Ruiz-Requena, M.E.; Escobar-Jimenez, F. Serum cathepsin K as a marker of bone metabolism in postmenopausal women treated with alendronate (2009), Maturitas, 64, 188-192.
[Chappard 2009] Chappard, D.; Libouban, H.; Mindeholm, L.; Basle, M.F.; Legrand, E.; Audran, M. The cathepsin K inhibitor AAE581 induces morphological changes in osteoclasts of treated patients (2009), Microsc. Res. Tech., 73, 726-732.
[Lendeckel 2009] Lendeckel, U.; Kaehne, T.; Ten Have, S.; Bukowska, A.; Wolke, C.; Bogerts, B.; Keilhoff, G.; Bernstein, H.G. Cathepsin K generates enkephalin from beta-endorphin: a new mechanism with possible relevance for schizophrenia (2009), Neurochem. Int., 54, 410-417.
[Codriansky 2009] Codriansky, K.A.; Quintanilla-Dieck, M.J.; Gan, S.; Keady, M.; Bhawan, J.; Ruenger, T.M. Intracellular degradation of elastin by cathepsin K in skin fibroblasts--a possible role in photoaging (2009), Photochem. Photobiol., 85, 1356-1363.
[Wilder 2011] Wilder, C.L.; Park, K.Y.; Keegan, P.M.; Platt, M.O. Manipulating substrate and pH in zymography protocols selectively distinguishes cathepsins K, L, S, and V activity in cells and tissues (2011), Arch. Biochem. Biophys., 516, 52-57.
[Novinec 2010] Novinec, M.; Kovacic, L.; Lenarcic, B.; Baici, A. Conformational flexibility and allosteric regulation of cathepsin K (2010), Biochem. J., 429, 379-389.
[Cherney 2011] Cherney, M.M.; Lecaille, F.; Kienitz, M.; Nallaseth, F.S.; Li, Z.; James, M.N.; Broemme, D. Structure-activity analysis of cathepsin K/chondroitin 4-sulfate interactions (2011), J. Biol. Chem., 286, 8988-8998.
[Borel 2012] Borel, O.; Gineyts, E.; Bertholon, C.; Garnero, P. Cathepsin K preferentially solubilizes matured bone matrix (2012), Calcif. Tissue Int., 91, 32-39.
[Novinec 2014a] Novinec, M.; Korenc, M.; Caflisch, A.; Ranganathan, R.; Lenarcic, B.; Baici, A. A novel allosteric mechanism in the cysteine peptidase cathepsin K discovered by computational methods (2014), Nat. Commun., 5, 3287.
[Bitu 2013] Bitu, C.C.; Kauppila, J.H.; Bufalino, A.; Nurmenniemi, S.; Teppo, S.; Keinaenen, M.; Vilen, S.T.; Lehenkari, P.; Nyberg, P.; Coletta, R.D.; Salo, T. Cathepsin K is present in invasive oral tongue squamous cell carcinoma in vivo and in vitro (2013), PLoS ONE, 8, e70925.
[Roy 2012] Roy, S.; Dattagupta, J.; Biswas, S. Expression of recombinant human cathepsin K is enhanced by codon optimization (2012), Process Biochem., 47, 1944-1947.
[Hira 2017] Hira, V.V.; Verbovsek, U.; Breznik, B.; Srdic, M.; Novinec, M.; Kakar, H.; Wormer, J.; der Swaan, B.V.; Lenarcic, B.; Juliano, L.; Mehta, S.; Van Noorden, C.J.; Lah, T.T. Cathepsin K cleavage of SDF-1alpha inhibits its chemotactic activity towards glioblastoma stem-like cells (2017), Biochim. Biophys. Acta Mol. Cell Res., 1864, 594-603 .
[Keegan 2016] Keegan, P.M.; Anbazhakan, S.; Kang, B.; Pace, B.S.; Platt, M.O. Biomechanical and biochemical regulation of cathepsin K expression in endothelial cells converge at AP-1 and NF-kappaB (2016), Biol. Chem., 397, 459-468 .
[Christensen 2015] Christensen, J.; Shastri, V.P. Matrix-metalloproteinase-9 is cleaved and activated by cathepsin K (2015), BMC Res. Notes, 8, 322 .
[Gu 2019] Gu, X.; Peng, Y.; Zhao, Y.; Liang, X.; Tang, Y.; Liu, J. A novel derivative of artemisinin inhibits cell proliferation and metastasis via down-regulation of cathepsin K in breast cancer (2019), Eur. J. Pharmacol., 858, 172382 .
[Qiu 2016] Qiu, Z.C.; Dong, X.L.; Dai, Y.; Xiao, G.K.; Wang, X.L.; Wong, K.C.; Wong, M.S.; Yao, X.S. Discovery of a new class of cathepsin K inhibitors in Rhizoma Drynariae as potential candidates for the treatment of osteoporosis (2016), Int. J. Mol. Sci., 17, E2116 .
[Mons 2019] Mons, E.; Jansen, I.D.C.; Loboda, J.; van Doodewaerd, B.R.; Hermans, J.; Verdoes, M.; van Boeckel, C.A.A.; van Veelen, P.A.; Turk, B.; Turk, D.; Ovaa, H. The Alkyne moiety as a latent electrophile in irreversible covalent small molecule inhibitors of cathepsin K (2019), J. Am. Chem. Soc., 141, 3507-3514 .
[Lu 2018] Lu, J.; Wang, M.; Wang, Z.; Fu, Z.; Lu, A.; Zhang, G. Advances in the discovery of cathepsin K inhibitors on bone resorption (2018), J. Enzyme Inhib. Med. Chem., 33, 890-904 .